Organism: Homo sapiens

Regulation collected from pathway and interaction resources:
PRKCI (Protein kinase C iota type) activates [this gene product] [HINT, HPRD, HuRI, InnateDB, IntAct, KEGG, Lit-BM-17, PhosphoPoint, PhosphoSite, SIGNOR, SPIKE, Wang, iPTMnet; PMID 11257119, 11260256, 12813044, 14676191, 15590654, 16861740, 17057644, 26496610, 16189514, 21516116, 25416956, 23249950]
PRKCZ (Protein kinase C zeta type) activates [this gene product] [DOMINO, HINT, HPRD, InnateDB, IntAct, Lit-BM-17, PhosphoPoint, PhosphoSite, SIGNOR, SPIKE, Wang; PMID 17350623, 10873802, 11260256, 12813044, 14676191, 15254234, 17057644, 25852190, 33961781, 17335965, 16189514, 23249950]
CDC42 (Cell division control protein 42 homolog) activates [this gene product] [HINT, HPRD, InnateDB, IntAct, KEGG, Lit-BM-17, SPIKE, Wang; PMID 10873802, 10934474, 11260256, 14676191, 12606577, 16189514]
TGFBR1 (TGF-beta receptor type-1) activates [this gene product] [HPRD, NetPath, PhosphoPoint, SPIKE, SignaLink3, Sparser; PMID 15761153, 15761148, 25756394, 19114990, 23331499]
TGFBR2 (TGF-beta receptor type-2) activates [this gene product] [REACH, SIGNOR, SPIKE, Sparser, iPTMnet; PMID 15761148, 19114990, 23249950, 24231509, 25756394]
DVL2 (Segment polarity protein dishevelled homolog DVL-2) activates [this gene product] [HPRD, SIGNOR; PMID 19379695, 23151663]
MARK4 (MAP/microtubule affinity-regulating kinase 4) acts on [this gene product] [HPRD, PhosphoPoint, SPIKE; PMID 14676191, 17145710]
LRRC4 (Leucine-rich repeat-containing protein 4) acts on [this gene product] [Cellinker; PMID 25948265]
MARK2 (Serine/threonine-protein kinase MARK2) acts on [this gene product] [HPRD, PhosphoPoint; PMID 14676191]
PRKCG (Protein kinase C gamma type) acts on [this gene product] [HPRD, PhosphoPoint; PMID 14676191]
Signalling regulators without a cited paper, each activates [this gene product]: SRC [Wang]
hsa-miR-595 targets the mRNA of [this gene product] [miRTarBase; PMID 22101077]
Phosphorylation at Ser345 by TGFBR2 [REACH, SIGNOR, Sparser; PMID 15761148, 19114990, 23249950, 24231509, 25756394]; PRKCI [PhosphoSite]; PRKCZ [PhosphoSite]
Binding partners, no direction known: CDH5 [HPRD, InnateDB, SPIKE; PMID 17057644]; CRB3 [HPRD, KEGG; PMID 14718572]; DVL1 [SPIKE; PMID 19379695]; ECT2 [HPRD, Lit-BM-17; PMID 15254234]; F2RL2 [KEGG, Wang]; MAP2K5 [HPRD, Lit-BM-17; PMID 12813044]; PALS1 [KEGG, Wang]; PARD3 [HINT, HPRD, IntAct, KEGG, Lit-BM-17, SPIKE; PMID 11257119, 14676191, 17057644, 26496610, 12459187, 22883624, 16189514]; PARD6B [HINT, HPRD, SPIKE; PMID 14676191, 26496610, 17145710]; PLCB3 [HPRD, SPIKE; PMID 15782111]; RAC1 [HINT, HPRD, InnateDB, Lit-BM-17, SPIKE; PMID 10873802, 11260256, 16189514]; TCP10L [HPRD, SPIKE; PMID 10934474, 17145710]; YWHAH [HPRD, SPIKE; PMID 14676191, 17145710]; YWHAZ [HPRD, SPIKE; PMID 14676191, 17145710]

Intercellular roles and location: adhesion, cell adhesion, intracellular, plasma membrane, tight junction
NetPath pathways: Transforming growth factor beta (TGF-beta) receptor
SignaLink pathways: TGF

Target: PARD6A
Identifier: Q9NPB6
Protein name: Partitioning defective 6 homolog alpha